# Multifidol
KEGG compound C10709

## Properties
* Formula: C11H14O4
* Exact mass: 210.0892
* Mol weight: 210.23

## Cross-references
* CAS: 125074-06-8
* PubChem: 12892
* ChEBI: 7020
* KNApSAcK: C00002703
* NIKKAJI: J477.911H
